L-methionine methanethiol-lyase
KEGG reaction R08635

Equation:
L-Methionine <=> Methanethiol + 2-Aminobut-2-enoate

Compounds:
- L-Methionine (C00073, C5H11NO2S)
- Methanethiol (C00409, CH4S)
- 2-Aminobut-2-enoate (C17234, C4H7NO2)

Substrate-product pairs:
- L-Methionine / Methanethiol (RC00196)
- L-Methionine / 2-Aminobut-2-enoate (RC02309)

Enzymes:
- methionine gamma-lyase (EC 4.4.1.11)

Comment:
- a part of multi-step reaction (R00654, R08635+R08637)
- subsequently R08637

Cross-references:
- RHEA: 24749
